REA1 (SGD:S000004096)
Organism: Saccharomyces cerevisiae S288C
Type: Gene Ontology causal activity model

Annotated activities:
- REA1 has ATP hydrolysis activity [direct assay: PMID 30460895]
- REA1 acts in regulation of ribosomal subunit export from nucleus (input preribosome, large subunit precursor) [mutant phenotype: PMID 24240281]
- REA1 acts in ribosomal large subunit assembly [mutant phenotype: PMID 15528184]
- REA1 acts in protein-RNA complex remodeling (input preribosome, large subunit precursor) [direct assay: PMID 20542003]
- REA1 acts in rRNA processing [mutant phenotype: PMID 12837249]
Other statements:
- REA1 (located in mitochondrion) [high throughput direct assay: PMID 16823961]
- REA1 (located in nucleoplasm) [direct assay: PMID 15528184]
- REA1 (located in nucleus) [direct assay: PMID 12102729]